Reaction: taurine + deoxycholate = taurodeoxycholate + H2O
Mass and charge balanced.
Compounds:
- taurine (MNXM282; chebi:507393), C2H7NO3S, charge 0, SMILES [NH3+]CCS(=O)(=O)[O-]
- deoxycholate (MNXM738432; chebi:23614), C24H39O4, charge -1, SMILES C[C@H](CCC(=O)[O-])[C@H]1CC[C@H]2[C@@H]3CC[C@@H]4C[C@H](O)CC[C@]4(C)[C@H]3C[C@H](O)[C@]12C
- taurodeoxycholate (MNXM9132; chebi:36261), C26H44NO6S, charge -1, SMILES C[C@H](CCC(=O)NCCS(=O)(=O)[O-])[C@H]1CC[C@H]2[C@@H]3CC[C@@H]4C[C@H](O)CC[C@]4(C)[C@H]3C[C@H](O)[C@]12C
- H2O (WATER; mnx:WATER), H2O, charge 0, SMILES [H]O[H]

The same reaction in each source database:
- KEGG: Taurodeoxycholate + H2O <=> Deoxycholic acid + Taurine
- Rhea: taurodeoxycholate + H2O = deoxycholate + taurine
- ModelSEED: H2O + Taurodeoxycholate = Taurine + Deoxycholate
- VMH: Water + Taurodeoxycholic acid => deoxycholic acid + Taurine

Names: taurodeoxycholate amidohydrolase; Taurodeoxycholate amidohydrolase; R04487; choloylglycine hydrolase
EC numbers: 3.5.1.24 (choloylglycine hydrolase)
Source identifiers: KEGG R04487, Rhea 47556, ModelSEED rxn03095, VMH TDCABSHe, VMH TDCABSHepp
MetaNetX MNXR108919
